Caption: RyR-mediated Ca2+signaling in ovarian physiology and cancer. RyR1 expression was not evidenced in either non-pregnant and pregnant myometrium nor in cultured myometrial cells. Meanwhile, RyR2 are expressed only in pregnant myometrium, and RyR3 are expressed both in non-pregnant and pregnant myometrium. Cultured myometrial cells express only RyR3, and TGF-β treatment upregulates both RyR2 and RyR3. Distinct subcellular expression of RyR subtypes was evidenced []. Persistent depletion of the ER Ca2+ deposits promotes apoptosis (+), while RyR inhibits (−) apoptotic cell death []. In ovarian cancer, RyR may contribute to the reduction of cancer progression by modulating the FAK//CREB/TNNC1 signaling pathway [] and may modulate the ERα–PLCγ–IP3R pathway [] (red line).
Paper: Altered Organelle Calcium Transport in Ovarian Physiology and Cancer. Laura Caravia, et al. Cancers (Basel). 2020 Aug;12(8):2232. PMC7464720, F3
Pathway figure: RyR-mediated Ca2+signaling in ovarian physiology and cancer
